Candidate Homo sapiens genes, from OCR of the figure and alias matching: AKT1, AKT2, AKT3, SLC2A1, PRKAA1, PRKAA2, PRKAB1, PRKAB2, PRKAG1, PRKAG2, PRKAG3, MTOR, KITLG, KIT, FOXO3

Caption: Role of glycolysis in primordial follicle activation. Enhanced glycolysis in granulosa cells activates mTOR signalling through the suppression of AMPK activity. This mechanism triggers the transmission of KITL signalling from pregranulosa cells to oocytes, leading to activation of the PI3K-Akt-FOXO3a pathway and subsequent initiation of dormant primordial follicles
Paper: Glycolysis in polycystic ovary syndrome: pathogenesis and treatment. Liwei Xing, et al. J Ovarian Res. 2025;18(NA). PMC12751162, F4
Pathway figure: Glycolysis in primordial follicle activation
